ILK (Homo sapiens): relations recorded in Comparative Toxicogenomics Database
This database curates links between chemicals and genes. Its gene-to-gene pairs are inferred by rule, often only because both genes are linked to the same chemical, so the cited papers may not show a direct effect.

ILK changes the state of AKT1 [PMID 8978681, 9228007, 9445477, 9690513, 9722592, 9736715 and 1254 more]; GSK3B [PMID 9736715, 12629168, 15207235, 16799642, 17107957, 17182785 and 4 more].
ILK controls expression of EGFR [PMID 21823616]; ERBB2 [PMID 21823616]; YBX1 [PMID 21823616].
ILK has its expression controlled by INS [PMID 28628672]; KLF5 [PMID 21297082]; PPARA [PMID 19710929].
ILK has its state changed by ADIPOQ [PMID 19081562, 29389661, 32088792]; AKR1C3 [PMID 19010312, 20036328, 29389661, 32088792]; BMP15 [PMID 22366471, 29389661, 32088792]; BMP2 [PMID 23313114, 29389661, 32088792]; CGA [PMID 19501113, 20378682, 22451503, 29389661, 32088792]; CGB3 [PMID 8263139, 18191855, 19368227, 20130263, 22429990, 22461451 and 3 more]; CGB5 [PMID 8263139, 18191855, 19368227, 20130263, 22429990, 22461451 and 3 more]; CGB8 [PMID 8263139, 18191855, 19368227, 20130263, 22429990, 22461451 and 3 more]; COMT [PMID 15288375, 29389661, 32088792]; CYP19A1 [PMID 9435150, 16024248, 16030167, 16054388, 16569475, 21259292 and 5 more]; CYP1A1 [PMID 29389661, 31374317, 32088792]; CYP2C19 [PMID 9714305, 29389661, 32088792]; ESR1 [PMID 16061840, 29389661, 32088792]; ESRRA [PMID 20351196, 29389661, 32088792]; FGF8 [PMID 29389661, 32088792]; FGF9 [PMID 22798350, 29389661, 32088792]; FSHB [PMID 8263139, 17028438, 18535249, 19081562, 19501113, 22067323 and 13 more]; GDF9 [PMID 22366471, 29389661, 32088792]; HSD17B1 [PMID 16054388, 18855374, 29389661, 32088792]; HSD17B12 [PMID 16166196, 17280614, 17641292, 29389661, 32088792]; HSD17B2 [PMID 16054388, 29389661, 32088792]; HSD17B4 [PMID 16054388, 29389661, 32088792]; HSD17B7 [PMID 16054388, 29389661, 32088792]; IGF1 [PMID 17656051, 19081562, 21239528, 21315524, 22798350, 23152920 and 3 more]; IGF2 [PMID 24055520, 29389661, 32088792].
ILK has its state changed by LHB [PMID 8263139, 19394185, 23433069, 29389661, 32088792]; NAMPT [PMID 23315983, 29389661, 32088792]; PRL [PMID 2943108, 12650681, 29389661, 32088792]; SULT1E1 [PMID 29389661, 32088792]; TGFB1 [PMID 18635743, 29389661, 32088792]; TNF [PMID 16030167, 29389661, 32088792].
ILK is affected by 17beta-estradiol [PMID 29389661, 32088792]; 2,2',4,4'-Tetrabromodiphenyl ether [PMID 31675489, 37385330]; 2,4-dibromophenyl 2,4,6-tribromophenyl ether [PMID 31675489]; 3-isobutyl-1-methyl-7H-xanthine [PMID 28628672]; 4,4'-sulfonyldiphenol [PMID 31601247, 34186270]; Bisphenol B [PMID 34186270]; CGP 52608 [PMID 28238834]; FR900359 [PMID 37730182]; N(alpha)-methyl-L-tryptophan [PMID 31054353]; Selenium [PMID 19244175]; Vitamin E [PMID 19244175]; Zinc deficiency [PMID 19071009]; acetylsalicylic acid [PMID 11593435, 15928584]; all-trans-retinoic acid [PMID 15498508]; azoxystrobin [PMID 33512557]; bisphenol A [PMID 28751236, 29275510, 32145629, 34186270, 35999755, 37567409]; bisphenol F [PMID 28628672]; cadmium atom [PMID 31082282]; cobalt dichloride [PMID 19320972]; copper(II) sulfate [PMID 19549813]; cyclosporin A [PMID 25562108]; dexamethasone [PMID 28628672]; diethylstilbestrol [PMID 32088792]; doxorubicin [PMID 29803840]; ethyl trans-caffeate [PMID 24892518].
ILK is affected by genistein [PMID 22228119]; hydrogen peroxide [PMID 18951874]; indometacin [PMID 28628672]; ivermectin [PMID 32959892]; ouabain [PMID 28795476]; paracetamol [PMID 21420995]; picoxystrobin [PMID 33512557]; pioglitazone [PMID 32589349]; pirinixic acid [PMID 19710929]; pyrimidifen [PMID 33512557]; rotenone [PMID 33512557]; sodium arsenite [PMID 10910055]; sulindac [PMID 11593435]; sunitinib [PMID 31533062]; tamibarotene [PMID 15498508]; tamoxifen [PMID 23665804]; temozolomide [PMID 31758290]; theophylline [PMID 18951874].
ILK is in a complex with AR; ESR1; RORA.